SRP54 and a need for a new neutropenia nosology
SRP54 and a need for a new neutropenia nosology. Usua Oyarbide, et al. Blood. 2018 Sep 20;132(12):1220-1222. PMC6148449

Defects in the proteostasis pathway lead to inherited neutropenia. Molecular cloning of genetic lesions in individuals with moderate to severe neutropenias have centered on the biosynthetic pathway for proteins and their folding and trafficking (proteostasis for protein homeostasis). The most common genetic lesion in SDS is the biallelic mutation of SBDS. SBDS interacts with EFL1 to displace eukaryotic initiation factor 6 (eIF6). DNAJC21 stabilizes the 60S ribosome. As part of the SRP complex, SRP54 escorts the nascent polypeptide to the ER to complete translation and possible posttranslational modification. When defects arise in this prodigious and continuous process, unfolded protein response and ER stress follows. The most commonly mutated gene in SCN is ELANE, which encodes a serine protease. It is thought that mutated ELANE results in proteins that misfold and cause unfolded protein response. Through unknown mechanisms of apoptosis and/or differentiation impairment, granulopoiesis cannot be completed in SCN or sufficiently produced in SDS. How SCN and SDS transform frequently to MD or AML remains inadequately understood. GDP, guanosine diphosphate; GTP, guanosine triphosphate. Professional illustration by Somersault18:24.

Text mining of the figure suggests these Homo sapiens genes: SRP9, SRP14, SRP68, SRP72, SRP54, SRP19, EFL1, SBDS, EIF6
